Myo18a: innate immunity interactions
Curated in InnateDB. Organism: Mus musculus.

Itgam interacts with Myo18a (physical association). anti bait coimmunoprecipitation, macrophage, ascites, PMID 25965346
Myo18a interacts with Cd14 (physical association). anti bait coimmunoprecipitation, macrophage, ascites, PMID 25965346
Myo18a interacts with Sftpa1 (physical association). anti bait coimmunoprecipitation, macrophage, ascites, PMID 25965346